mmu-miR-465a-5p
Mus musculus, miRTarBase

Content: experimentally tested microRNA to target interactions; genes are those of the organism named

Weak evidence from HITS-CLIP, PMID 21258322 (5):
- Gid4 (GID complex subunit 4, VID24 homolog)
- Hltf (helicase-like transcription factor)
- Nkain3 (Na+/K+ transporting ATPase interacting 3)
- Thrb (thyroid hormone receptor beta)
- Ybx1 (Y box protein 1)

Weak evidence from HITS-CLIP, PMID 23142080 (3):
Arl4a, Tfap2b, Dapk1

Weak evidence from HITS-CLIP, PMID 23597149 (1):
Ppp1r1c

Weak evidence from HITS-CLIP, PMID 25083871 (11):
4930563E22Rik Cdc37 Krtap9-20 Map3k1 Rlig1 Setd7 Sim1 Tbc1d24 Tirap Veph1 Ybey
